ZNF256 (zinc finger protein 256)
Homo sapiens, CollecTRI

Content: signed transcription factor to target gene interactions collected from curated and text-mined resources

Targets with no sign in the literature, counted as activated by default (2):
- GDNF (glial cell derived neurotrophic factor): ExTRI; PMID 18060868
- TRIM28 (tripartite motif containing 28): ExTRI; PMID 18060868
